Caption: Mode of action of main categories of current antifungal drugs
Paper: Unraveling the importance of molecules of natural origin in antifungal drug development through targeting ergosterol biosynthesis pathway. Fatemehsadat Jamzivar, et al. Iran J Microbiol. 2019 Dec;11(6):448-459. PMC7048963, F1
Pathway figure: Mode of action of main categories of current antifungal drugs
